Organism: Homo sapiens
Category: Metabolite Pathway / Metabolic

Reactions:
1. PS(11M3/13M5) => PE(11M3/13M5) + Carbon dioxide; enzyme: Phosphatidylserine decarboxylase proenzyme (PISD)
2. PE(11M3/13M5) + S-Adenosylmethionine => S-Adenosylhomocysteine + PE-NMe(11M3/13M5); enzyme: Phosphatidylethanolamine N-methyltransferase (PEMT)
3. PE-NMe(11M3/13M5) + S-Adenosylmethionine => S-Adenosylhomocysteine + PE-NMe2(11M3/13M5); enzyme: Phosphatidylethanolamine N-methyltransferase (PEMT); EC 2.1.1.71
4. PE-NMe2(11M3/13M5) + S-Adenosylmethionine => S-Adenosylhomocysteine + PC(11M3/13M5); enzyme: Phosphatidylethanolamine N-methyltransferase (PEMT); EC 2.1.1.71
5. Ethanolamine + Adenosine triphosphate => Adenosine diphosphate + Hydrogen Ion + O-Phosphoethanolamine; enzyme: Choline kinase alpha (CHKA); EC 2.7.1.82
6. Cytidine triphosphate + O-Phosphoethanolamine => CDP-Ethanolamine + Pyrophosphate; enzyme: Ethanolamine-phosphate cytidylyltransferase (PCYT2); EC 2.7.7.14
7. DG(11M3/13M5/0:0) + CDP-Ethanolamine => Cytidine monophosphate + PE(11M3/13M5); enzyme: Choline/ethanolaminephosphotransferase 1 (CEPT1)
8. Choline + Adenosine triphosphate => Adenosine diphosphate + Phosphorylcholine; enzyme: Choline kinase alpha (CHKA)
9. Cytidine triphosphate + Phosphorylcholine => CDP-Choline + Pyrophosphate; enzyme: Choline-phosphate cytidylyltransferase A (PCYT1A); EC 2.7.7.15
10. DG(11M3/13M5/0:0) + CDP-Choline => Cytidine monophosphate + PC(11M3/13M5) + Hydrogen Ion; enzyme: Choline/ethanolaminephosphotransferase 1 (CEPT1)

Proteins:
Phosphatidylethanolamine N-methyltransferase (PEMT, Q9UBM1); Phosphatidylserine decarboxylase proenzyme (PISD, Q9UG56); Ethanolamine-phosphate cytidylyltransferase (PCYT2, Q99447); Choline/ethanolaminephosphotransferase 1 (CEPT1, Q9Y6K0); Choline kinase alpha (CHKA, P35790); Choline-phosphate cytidylyltransferase A (PCYT1A, P49585)

Metabolites:
Adenosine diphosphate; Adenosine triphosphate; CDP-Choline; CDP-Ethanolamine; Carbon dioxide; Choline; Cytidine monophosphate; Cytidine triphosphate; DG(11M3/13M5/0:0); Ethanolamine; Hydrogen Ion; O-Phosphoethanolamine; PC(11M3/13M5); PE(11M3/13M5); PE-NMe(11M3/13M5); PE-NMe2(11M3/13M5); PS(11M3/13M5); Phosphorylcholine; Pyrophosphate; S-Adenosylhomocysteine; S-Adenosylmethionine

Description:
Phosphatidylcholines (PC) are a class of phospholipids that incorporate a phosphocholine headgroup into a diacylglycerol backbone. They are the most abundant phospholipid in eukaryotic cell membranes and has both structural and signalling roles. In eukaryotes, there exist two phosphatidylcholine biosynthesis pathways: the Kennedy pathway and the methylation pathway. The Kennedy pathway begins with the direct phosphorylation of free choline into phosphocholine followed by conversion into CDP-choline and subsequently phosphatidylcholine. It is the major synthesis route in animals. The methylation pathway involves the 3 successive methylations of phosphatidylethanolamine to form phosphatidylcholine. The first reaction of the Kennedy pathway involves the cytosol-localized enzyme choline/ethanolamine kinase catalyzing the conversion of choline into phosphocholine. Second, choline-phosphate cytidylyltransferase, localized to the endoplasmic reticulum membrane, catalyzes the conversion of phosphocholine to CDP-choline. Last, choline/ethanolaminephosphotransferase catalyzes phosphatidylcholine biosynthesis from CDP-choline. It requires either magnesium or manganese ions as cofactors. A parallel Kennedy pathway forms phosphatidylethanolamine from ethanolamine - the only difference being a different enzyme, ethanolamine-phosphate cytidylyltransferase, catalyzing the second step. Phosphatidylethanolamine is also synthesized from phosphatidylserine in the mitochondrial membrane by phosphatidylserine decarboxylase. Phosphatidylethanolamine funnels into the methylation pathway in which phosphatidylethanolamine N-methyltransferase (PEMT) then catalyzes three sequential N-methylation steps to convert phosphatidylethanolamine to phosphatidylcholine. PEMT uses S-adenosyl-L-methionine as a methyl donor.

References:
PMID 19915674, PMID 22791820, PMID 10893425, PMID 24387990, PMID 24387991, PMID 7918629, PMID 9083101, PMID 14702039

Pathway: Phosphatidylcholine Biosynthesis PC(11M3/13M5) (SMP0030293, PW031175)